A lipid-related gene of Mus musculus (LIPID MAPS Proteome Database).

GO function: lipid binding (IEA)
GO process: lipid transport (IEA); lipoprotein metabolic process (IEA)
GO component: extracellular region (IEA)
Domains: Apolipoprotein L

Together, these records describe Apol7a, apolipoprotein L 7a (Mus musculus).